XMP biosynthesis via salvage pathway in Klebsiella pneumoniae subsp. pneumoniae (strain ATCC 700721 / MGH 78578)

Class: Purine metabolism

Sub-pathway: XMP from xanthine
Step 1 of 1: Xanthine-guanine phosphoribosyltransferase, gene gpt (KPN78578_02420), UniProt A6T532, EC 2.4.2.-, 2.4.2.22
  guanine + 5-phospho-alpha-D-ribose 1-diphosphate => GMP + diphosphate [RHEA:25424]
  xanthine + 5-phospho-alpha-D-ribose 1-diphosphate => XMP + diphosphate [RHEA:10800]
  hypoxanthine + 5-phospho-alpha-D-ribose 1-diphosphate => IMP + diphosphate [RHEA:17973]
  Cofactors: Mg(2+)
  Location: Cell inner membrane; Peripheral membrane protein
  Evidence for the pathway: by sequence model
